Protein: PIP4K2B (phosphatidylinositol-5-phosphate 4-kinase type 2 beta)
Species: Homo sapiens
Database: PhosphoSitePlus regulatory sites
Protein type: Carbohydrate Metabolism - inositol phosphate; EC 2.7.1.149; Kinase, lipid; Motility/polarity/chemotaxis
UniProt: P78356

Modified sites with a known effect (1):
- S326 phosphorylation: SYGTPPDsPGNLLSF | domain PIP5K | function: enzymatic activity, inhibited | PMID 16949365
